Fatty ac in Komagataella pastoris
Subsystem of Irani2015 - Genome-scale metabolic model of P.pastoris N-glycosylation (BioModels BIOMD0000001096), a genome-scale metabolic model of Komagataella pastoris. It holds 1 reaction and 1 gene.

1. (7E,9E,11Z,14Z)-(5S,6S)-5,6-Epoxyicosa-7,9,11,14-tetraenoate hydrolase
   H2O_H2O + Leukotriene A4_C20H30O3 → Leukotriene B4_C20H32O4  (cytosol)
   Genes: PAS_chr2-1_0487